Apolipoprotein B100 quality control and the regulation of hepatic very low density lipoprotein secretion
Apolipoprotein B100 quality control and the regulation of hepatic very low density lipoprotein secretion. Eric Fisher, et al. J Biomed Res. 2014 May;28(3):178-193. PMC4085555, F2

Following synthesis, the apoB protein remains associated with the ER bilayer (left-hand side). This pre-VLDL particle is trafficked to the Golgi, where apoB then receives lipid ligands in bulk to form a full-sized VLDL particle (bottom, right). ApoB topology shifts and the VLDL particle is released from membrane association, followed by rapid secretion from the hepatocyte (top right). MTP is necessary for the formation of apoB-free lipid droplets (left, bottom), but MTP enzymatic activity is not required to facilitate the posttranslational bulk transfer of lipids onto apoB in the Golgi. ApoB is subject to late-stage quality control at the Golgi, where apoB can be removed from the secretory pathway by autophagy machinery. Movement of lipid metabolites is possible from cytosolic lipid droplets (CLD) to and from the ER bilayer, or to autophagosomes. Metabolic regulatory cues will determine the relative rate at which lipid metabolites are mobilized to the ER for export as VLDL, stored in the cytosol, oxidized in the mitochondria (not shown) or catabolized by autophagy. When apoB is destroyed via autophagy, its lipid cargo may become recycled and enter lipid pools that are oxidized, stored or re-mobilized to the ER.
